Subgroup-specific heterogeneity in common pathways
Molecular heterogeneity in human stroke – What can we learn from the peripheral blood transcriptome?. Boryana Stamova, et al. J Cereb Blood Flow Metab. 2025 Mar 13;NA(NA). PMC11907527, F6

Subgroup-specific heterogeneity in common pathways. (a) Based on data from Knepp et al, Brain Hemorrhages, 2022 (PMID: 36936603). ICH location-specific differentially expressed genes (DEGs) in the ICH location-common NF-κB Signaling Pathway. DEGs between Lobar ICH and Control are highlighted in green; DEGs between Deep ICH and Control are highlighted in blue; DEG in common – in orange. (b) Based on data from Tian & Stamova et al, JCBFM, 2012 (PMID: 22167233). Sex-specific DEGs in the Cellular Infiltration of Granulocytes Biofunction in female ischemic stroke (IS) vs female control (left) and male IS vs male control (right) at ≤3 h post ictus, before thrombolytic treatment. Red – genes that were upregulated in IS vs control; green – genes that were downregulated in IS vs Control. The oval circles genes that were common to female and male IS. GF – Growth Factor; Prot. – Protein; Rec. – Receptor; Reg. – Regulator. For details, please see Supplementary Material

Automatic matches of the figure's words to Homo sapiens gene names (unchecked): GH1, EGF, TNFSF4, BMP2, TNFSF11, TNF, NGF, CD40LG, TGFA, LTA, CD40, LTBR, TNFRSF17, TIRAP, TDP2, MYD88, TRAF5, TRAF6, TRAF2, TRAF3, ZAP70, IRAK1, PLCG2, TNFAIP3, UBE2V1, TAB2, TAB3, CARD11, MAP3K7, MAP3K1, CASP8, TAB1, CHUK, CARD10, BCL10, BTRC, IKBKB, RELA, NFKB2, HDAC2, HDAC1, SGPP1, TREM1, IFNGR1, NT5E, LTB4R, ICOS, IL1R1, SERPINA1, AREG, ERBB2, ACSL4, PDK4, CD55, LCN2, HPGDS, CR1, LDLR, DUSP1, HGF, RAB27A, ETV5, NDST1, ALOX5, PRTN3, MMP8, MMP9, ELANE, GHRL, IL18, FOS, IL1RN, OSM, TNFSF8
